ZNT1-ZNT2 proton-coupled zinc antiporter complex
Type: complex
Organism: Homo sapiens
Identifier: SIGNOR-C684
Members: SLC30A2, SLC30A1

Targets:
ZNT1-ZNT2 proton-coupled zinc antiporter complex (complex) up-regulates the quantity of zinc(2+) (chemical) by relocalization (indirect). PMID 29048339